MNXR105570: Amino Acid-Polyamine-Organocation (APC)

Reaction: L-isoleucine [side 1] + L-tryptophan [side 2] = L-isoleucine [side 2] + L-tryptophan [side 1]
Mass and charge balanced. Transport between compartments.
EC numbers: 2.A.3.8.1

The same reaction in each source database:
- BiGG r1617 (Amino Acid-Polyamine-Organocation (APC)): L-Tryptophan [cytosol] + L-Isoleucine [extracellular] = L-Isoleucine [cytosol] + L-Tryptophan [extracellular]
- VMH r1617: L-isoleucine [cytosol] + L-tryptophan [extracellular] => L-isoleucine [extracellular] + L-tryptophan [cytosol]
